# N0-N1a:*-O1b:*-*
KEGG reaction class RC02797 (atom-type changes at the reaction centre, the different atoms and the matched atoms)

Substrate-product pairs:
  Ammonia / Hydroxylamine

Reactions:
  Ammonia + Oxygen + Ubiquinol <=> Hydroxylamine + H2O + Ubiquinone (R00148)
  Ammonia + Reduced acceptor + Oxygen <=> Hydroxylamine + Acceptor + H2O (R09519)
  Ammonia + NAD+ + H2O <=> Hydroxylamine + NADH + H+ (R00143)
  Acceptor + Ammonia + H2O <=> Hydroxylamine + Reduced acceptor (R00284)
  Acceptor + Ammonia + H2O + 2 Orthophosphate + 2 ADP <=> Hydroxylamine + Reduced acceptor + 2 ATP + 2 H2O (R00283)

Pathways:
  Nitrogen metabolism (rn00910)
  Metabolic pathways (rn01100)
  Microbial metabolism in diverse environments (rn01120)

Orthologs:
  hydroxylamine reductase [EC:1.7.99.1] (K05601)
  methane/ammonia monooxygenase subunit A [EC:1.14.18.3 1.14.99.39] (K10944)
  methane/ammonia monooxygenase subunit B (K10945)
  methane/ammonia monooxygenase subunit C (K10946)
  nitrite reductase (NO-forming) / hydroxylamine reductase [EC:1.7.2.1 1.7.99.1] (K15864)
